Pathway: purine nucleoside salvage
Organism: Methanopyrus kandleri (strain AV19 / DSM 6324 / JCM 9639 / NBRC 100938)

Class: Purine metabolism

Member: Probable S-methyl-5'-thioinosine phosphorylase, gene MK0021, UniProt Q8TZB4, EC 2.4.2.44
  S-methyl-5'-thioinosine + phosphate => 5-(methylsulfanyl)-alpha-D-ribose 1-phosphate + hypoxanthine [RHEA:30643]
  Function: Catalyzes the phosphorolytic cleavage of S-methyl-5'-thioinosine (MTI) to hypoxanthine and 5-methylthioribose-1-phosphate. Involved in the breakdown of S-methyl-5'-thioadenosine (MTA), a major by-product of polyamine biosynthesis. Catabolism of (MTA) occurs via deamination to MTI and phosphorolysis to hypoxanthine.
  Evidence for the pathway: by sequence model
